Pathway: CTP biosynthesis via salvage pathway
Organism: Aliivibrio fischeri (strain ATCC 700601 / ES114) (Vibrio fischeri)

Class: Pyrimidine metabolism

Sub-pathway: CTP from cytidine
Step 1 of 3: Uridine kinase, gene udk (VF_1752), UniProt Q5E3Z9, EC 2.7.1.48
  uridine + ATP = UMP + ADP + H(+) [RHEA:16825]
  cytidine + ATP = CMP + ADP + H(+) [RHEA:24674]
  Location: Cytoplasm
  Evidence for the pathway: by sequence model
